Anthra[2,1-d]thiazol-2-ylamine
Type: chemical
Organism: Homo sapiens
Identifier: CID:90872293

Targets:
1. Anthra[2,1-d]thiazol-2-ylamine (chemical) up-regulates the activity of KCNN1 by chemical activation. PMID 18955585